N-acetyl-alpha-neuraminosyl-(2->3)-beta-D-galactosyl-(1->3)-N-acetyl-beta-D-galactosaminyl-(1->4)-[alpha-N-glycoloylneuraminosyl-(2->3)]-beta-D-galactosyl-(1->4)-beta-D-glucosyl-(11')-ceramide(2-)

SwissLipids class SLM:000782022.
Parent class: Ganglioside
Formula: C52H82N4O40R2
SMILES: [C@@]1(O[C@H]2[C@H]([C@H](O[C@H]([C@@H]2O)O[C@@H]3[C@H](O[C@@H](OC[C@@H]([C@@H](*)O)NC(=O)*)[C@@H]([C@H]3O)O)CO)CO)O[C@H]4[C@@H]([C@H]([C@@H](O)[C@H](O4)CO)O[C@@H]5O[C@@H]([C@@H]([C@@H]([C@H]5O)O[C@]6(O[C@]([C@@H]([C@H](C6)O)NC(C)=O)([C@@H]([C@@H](CO)O)O)[H])C([O-])=O)O)CO)NC(C)=O)(O[C@]([C@H](NC(=O)CO)[C@H](C1)O)([C@@H]([C@H](O)CO)O)[H])C([O-])=O
ChEBI: CHEBI:142030
Subclasses: Ganglioside GD1a(NeuAc/NeuGc)(d18:1(4E)); Ganglioside GD1a(NeuAc/NeuGc)(d18:0); Ganglioside GD1a(NeuAc/NeuGc)(t18:0); Ganglioside GD1a(NeuAc/NeuGc)(d20:0); Ganglioside GD1a(NeuAc/NeuGc)(d20:1(4E))